Organism: Homo sapiens

Regulation collected from pathway and interaction resources:
1. Binding partners, no direction known: [this gene product] [HINT, HPRD; PMID 10526330, 10854439]

Intercellular roles and location: extracellular, ligand, secreted

Target: PTH2
Identifier: Q96A98
Protein name: Tuberoinfundibular peptide of 39 residues